A mathematical model (Homo sapiens)

Compartments: compartment_1 (size 1)

Species
- IX: initial 9e-08; UniProt P00740 F9
- IX_TF_VIIa: initial 0; UniProt P13726 F3; UniProt P00740 F9
- TF_VIIa: initial 5e-09; UniProt P13726 F3
- IXa: initial 0; UniProt P00740 F9
- X: initial 1.7e-07; UniProt P00742 F10
- X_TF_VIIa: initial 0; UniProt P13726 F3; UniProt P00742 F10
- Xa: initial 0; UniProt P00742 F10
- VIIIa_IXa: initial 0; UniProt P00740 F9; UniProt P00451 F8
- X_VIIIa_IXa: initial 0; UniProt P00742 F10; UniProt P00740 F9; UniProt P00451 F8
- V: initial 2e-08; UniProt P12259 F5
- Va: initial 0; UniProt P12259 F5
- VIII: initial 7e-10; UniProt P00451 F8
- VIIIa: initial 0; UniProt P00451 F8
- IIa: initial 0; UniProt P00734 F2
- II: initial 1.4e-06; UniProt P00734 F2
- II_Va_Xa: initial 0; UniProt P00734 F2; UniProt P12259 F5; UniProt P00742 F10
- Va_Xa: initial 0; UniProt P12259 F5; UniProt P00742 F10
- mIIa: initial 0; UniProt P00734 F2

Reactions
1. R1: IX + TF_VIIa <=> IX_TF_VIIa
   rate = compartment_1 * (k6 * IX * TF_VIIa - k16 * IX_TF_VIIa)
2. R1b: IX_TF_VIIa => TF_VIIa + IXa
   rate = compartment_1 * k11 * IX_TF_VIIa
3. R2: X + TF_VIIa <=> X_TF_VIIa
   rate = compartment_1 * (k6 * X * TF_VIIa - k17 * X_TF_VIIa)
4. R2b: X_TF_VIIa => TF_VIIa + Xa
   rate = compartment_1 * k12 * X_TF_VIIa
5. R3: X + VIIIa_IXa <=> X_VIIIa_IXa
   rate = compartment_1 * (k6 * X * VIIIa_IXa - k18 * X_VIIIa_IXa)
6. R3b: X_VIIIa_IXa => VIIIa_IXa + Xa
   rate = compartment_1 * k13 * X_VIIIa_IXa
7. R4: IX + Xa => Xa + IXa
   rate = compartment_1 * k15 * IX * Xa
8. R5: V + Xa => Xa + Va
   rate = compartment_1 * k1 * V * Xa
9. R6: VIII + Xa => Xa + VIIIa
   rate = compartment_1 * k3 * VIII * Xa
10. R7: V + IIa => IIa + Va
   rate = compartment_1 * k2 * V * IIa
11. R8: VIII + IIa => IIa + VIIIa
   rate = compartment_1 * k4 * VIII * IIa
12. R9: II + Va_Xa <=> II_Va_Xa
   rate = compartment_1 * (k6 * II * Va_Xa - k19 * II_Va_Xa)
13. R9b: II_Va_Xa => Va_Xa + mIIa
   rate = compartment_1 * k14 * II_Va_Xa
14. R10: mIIa + Va_Xa => Va_Xa + IIa
   rate = compartment_1 * k5 * mIIa * Va_Xa
15. R11: VIIIa + IXa <=> VIIIa_IXa
   rate = compartment_1 * (k7 * VIIIa * IXa - k9 * VIIIa_IXa)
16. R12: Va + Xa <=> Va_Xa
   rate = compartment_1 * (k6 * Va * Xa - k10 * Va_Xa)
17. R7_atn: V + mIIa => mIIa + Va
   rate = compartment_1 * k2 * V * mIIa
18. R8_atn: VIII + mIIa => mIIa + VIIIa
   rate = compartment_1 * k4 * VIII * mIIa
19. R4_atn: IX + Va_Xa => Va_Xa + IXa
   rate = compartment_1 * k15 * IX * Va_Xa
20. VIIIa_IXa_degradation: VIIIa_IXa => (nothing)
   modifier: VIIIa_IXa
   rate = compartment_1 * function_4_VIIIa_IXa_degradation_2(I, VIIIa_IXa, compartment_1)

Rules and equations
- IIa_plus_1_2mIIa = IIa + 1.2 * mIIa
- d(I)/dt = (-abs(I - VIIIa_IXa) + I - VIIIa_IXa) * k20

Functions
- function_4_VIIIa_IXa_degradation_2(I, VIIIa_IXa, compartment_1) = (compartment_1 * abs(I - VIIIa_IXa) + I - VIIIa_IXa) / compartment_1

Parameters
k1 = 2e+07; k2 = 2e+07; k3 = 1e+07; k4 = 2e+07; k5 = 1e+07; k6 = 1e+08; k7 = 1e+07; k8 = 4e+08; k9 = 0.005; k10 = 0.4; k11 = 0.3; k12 = 1.15
k13 = 8.2; k14 = 32; k15 = 100000; k16 = 24; k17 = 44; k18 = 0.001; k19 = 70; k20 = 0.02; I = 0

This is Jones1994_BloodCoagulation (BioModels BIOMD0000000336).

Organism: Homo sapiens
Publication: PMID 8083242
Annotated as: GO:0007596

Jones1994_BloodCoagulation
This model is built based on the experimental findings described in Lawson et al., 1994 (PMID:8083241)
This model is described in the article:
A model for the tissue factor pathway to thrombin. II. A mathematical simulation.
Jones KC, Mann KG.
J. Biol. Chem. 1994 Sep; 269(37): 23367-23373
Abstract:
A mathematical simulation of the tissue factor pathway to the generation of thrombin has been developed using a combination of empirical, estimated, and deduced rate constants for reactions involving the activation of factor IX, X, V, and VIII, in the formation of thrombin, as well as rate constants for the assembly of the coagulation enzyme complexes which involve factor VIIIa-factor IXa (intrinsic tenase) and factor Va-Xa (prothrombinase) assembled on phospholipid membrane. Differential equations describing the fate of each species in the reaction were developed and solved using an interactive procedure based upon the Runge-Kutta technique. In addition to the theoretical considerations involving the reactions of the tissue factor pathway, a physical constraint associated with the stability of the factor VIIIa-factor IXa complex has been incorporated into the model based upon the empirical observations associated with the stability of this complex. The model system provides a realistic accounting of the fates of each of the proteins in the coagulation reaction through a range of initiator (factor VIIa-tissue factor) concentrations ranging from 5 pM to 5 nM. The model is responsive to alterations in the concentrations of factor VIII, factor V, and their respective activated species, factor VIIIa and factor Va, and overall provides a reasonable approximation of empirical data. The computer model permits the assessment of the reaction over a broad range of conditions and provides a useful tool for the development and management of reaction studies.